Subunit: STAP1
Organism: Homo sapiens

Complexes listed under this subunit:
1. LAT2, STAP1 [PDB; PDB:3maz]